Organism: Rattus norvegicus (Rat)

Member: Bifunctional heparan sulfate N-deacetylase/N-sulfotransferase 1, gene Ndst1, UniProt Q02353, EC 3.5.1.-, 2.8.2.8
  N-acetyl-alpha-D-glucosaminyl-[heparan sulfate](n) + H2O => alpha-D-glucosaminyl-[heparan sulfate](n) + acetate [RHEA:70587]
  alpha-D-glucosaminyl-[heparan sulfate](n) + 3'-phosphoadenylyl sulfate => N-sulfo-alpha-D-glucosaminyl-[heparan sulfate](n) + adenosine 3',5'-bisphosphate + 2 H(+) [RHEA:21980] PMID:1379236, PMID:3422231, PMID:8483907, PMID:9890952
  Regulation: The deacetylase activity is specifically inhibited by N-Ethylmaleimide (PubMed:8483907). The sulfotransferase activity is specifically inhibited by 3',5'-ADP (PubMed:8483907).
  Location: Golgi apparatus membrane; Single-pass type II membrane protein. Golgi apparatus, trans-Golgi network membrane; Single-pass type II membrane protein. Golgi apparatus, cis-Golgi network membrane; Single-pass type II membrane protein
  Evidence for the pathway: curator inference (PMID:1379236, PMID:3422231)

Pathway: heparin biosynthesis (glycan metabolism) in Rattus norvegicus (Rat).
